A drug

Properties:
* Formula: (C26H36O24)n

Efficacy:
* Pharmaceutic aid (suspending), Protectant

This drug is Pectin (USP).
KEGG drug D02316

Classification:
* Anatomical Therapeutic Chemical (ATC) classification > A ALIMENTARY TRACT AND METABOLISM > A07 ANTIDIARRHEALS, INTESTINAL ANTIINFLAMMATORY/ANTIINFECTIVE AGENTS > A07B INTESTINAL ADSORBENTS > A07BC Other intestinal adsorbents > A07BC01 Pectin
* Risk category of Japanese OTC drugs > Third-class OTC drugs > Crude drugs > Pectin

Comment:
* Same as: C00714
* ATC code: A07BC01

Cross-references:
* CAS: 9000-69-5
* PubChem: 7849375
* ChEBI: 17309
* J-GLOBAL: J203.740H
